A pathway curated in 7 organisms.

Members:
- Lycopene beta cyclase, chloroplastic (EC 5.5.1.19), 4 proteins: a carotenoid psi-end derivative = a carotenoid beta-end derivative
- Lycopene beta cyclase, chloroplastic/chromoplastic (EC 5.5.1.19), 2 proteins: a carotenoid psi-end derivative = a carotenoid beta-end derivative; all-trans-lycopene = gamma-carotene; gamma-carotene = all-trans-beta-carotene; all-trans-neurosporene = beta-zeacarotene; beta-zeacarotene = 7,8-dihydro-beta-carotene
- Lycopene beta cyclase (EC 5.5.1.19), 1 protein: a carotenoid psi-end derivative = a carotenoid beta-end derivative; all-trans-lycopene = gamma-carotene; gamma-carotene = all-trans-beta-carotene; all-trans-neurosporene = beta-zeacarotene

Pathway: beta-zeacarotene biosynthesis (carotenoid biosynthesis).
